Candidate Homo sapiens genes, from OCR of the figure and alias matching: INSR, GRIA1, STX3, GRIA2, ADRB3, SYN2, APP, ADRB1, ADRA1D, ARHGEF12, HMGCR, CREM, RB1, CBL
Candidate Mus musculus genes, from OCR of the figure and alias matching: st, Insr, Gria1, Stx3, Gria2, Adrb3, Syn2, App, Adrb1, Drb1, Adra1d, Mir18, Arhgef12, Hmgcr, Crem, Rb1, Cbl

Caption: Ingenuity Pathway Analysis showing a network biology system for the interaction between both the miRNAs and the metabolites identified from the metabonomic analysis.
Paper: A comprehensive characterisation of the metabolic profile of varicose veins; implications in elaborating plausible cellular pathways for disease pathogenesis. Muzaffar A. Anwar, et al. Sci Rep. 2017;7:2989. PMC5462754, F6
Pathway figure: Ingenuity Pathway Analysis showing a network biology system for the interaction between both the miRNAs and the metabolites identified from the metabonomic analysis
